CLEC12A (Homo sapiens): relations recorded in Comparative Toxicogenomics Database

CLEC12A is affected by (+)-catechin [PMID 24763279]; 2-palmitoylglycerol [PMID 37199045]; S-(1,2-dichlorovinyl)-L-cysteine [PMID 35811015]; aflatoxin B1 [PMID 27153756]; all-trans-retinoic acid [PMID 33167477]; alpha phellandrene [PMID 25075043]; benzo[a]pyrene [PMID 27901495]; beta-naphthoflavone [PMID 32858204]; cisplatin [PMID 27594783]; entinostat [PMID 27188386]; formaldehyde [PMID 27905399]; lipopolysaccharide [PMID 35811015]; paracetamol [PMID 26690555].